Caption: Lambda-cyhalothrin degradation pathway—adapted and re-drawn from [25]
Paper: Microbiology and Biochemistry of Pesticides Biodegradation. José Roberto Guerrero Ramírez, et al. Int J Mol Sci. 2023 Nov;24(21). PMC10649977, F9
Pathway figure: Microbiology and Biochemistry of Pesticides Biodegradation
